iECO111_1330: Transport Outer Membrane
Organism: Escherichia coli O111:H- str. 11128
1 reaction and 5 genes.

reaction | equation | compartment | EC | gene rule | PMID
Salmochelin S4 Fe III transport via ton system extracellular | H+ [periplasm] + Salmochelin-S4-Fe-III [extracellular space] => H+ [cytosol] + Salmochelin-S4-Fe-III [periplasm] | several | - | (fepA or cirA) and (tonB and exbD and exbB) | -

Genes: fepA, cirA, tonB, exbD, exbB